Pathway: ubiquinone biosynthesis
Organism: Mycosarcoma maydis (Corn smut fungus) (Ustilago maydis)

Class: Cofactor biosynthesis

Member: Ubiquinone biosynthesis protein COQ4, mitochondrial, gene COQ4, UniProt Q4P5W8, EC 4.1.1.130
  a 4-hydroxy-3-methoxy-5-(all-trans-polyprenyl)benzoate + H(+) = a 2-methoxy-6-(all-trans-polyprenyl)phenol + CO2 [RHEA:81179]
  Cofactors: Zn(2+)
  Location: Mitochondrion inner membrane; Peripheral membrane protein; Matrix side
  Evidence for the pathway: by sequence model
